MNXR202716: reaction in the MetaNetX namespace

Reaction: CMP + a ganglioside GM1alpha (d18:1(4E)) = CMP-N-acetyl-beta-neuraminate + a ganglioside GA1 (d18:1(4E))
Not balanced or not checked.
Compounds:
- CMP (MNXM1103302; chebi:60377), C9H12N3O8P, charge -2, SMILES NC1=NC(=O)N([C@@H]2O[C@H](COP(=O)([O-])[O-])[C@@H](O)[C@H]2O)C=C1
- a ganglioside GM1alpha (d18:1(4E)) (MNXM1104500; chebi:142051), C56H95N3O31*, charge -1, SMILES [*]C(=O)N[C@@H](CO[C@@H]1O[C@H](CO)[C@@H](O[C@@H]2O[C@H](CO)[C@H](O[C@@H]3O[C@H](CO[C@]4(C(=O)[O-])C[C@H](O)[C@@H](NC(C)=O)[C@H]([C@H](O)[C@H](O)CO)O4)[C@H](O)[C@H](O[C@@H]4O[C@H](CO)[C@H](O)[C@H](O)[C@H]4O)[C@H]3NC(C)=O)[C@H](O)[C@H]2O)[C@H](O)[C@H]1O)[C@H](O)/C=C/CCCCCCCCCCCCC
- CMP-N-acetyl-beta-neuraminate (MNXM1103953; chebi:57812), C20H29N4O16P, charge -2, SMILES CC(=O)N[C@H]1[C@H]([C@H](O)[C@H](O)CO)O[C@](OP(=O)([O-])OC[C@H]2O[C@@H](N3C=CC(N)=NC3=O)[C@H](O)[C@@H]2O)(C(=O)[O-])C[C@@H]1O
- a ganglioside GA1 (d18:1(4E)) (MNXM1104127; chebi:27938), C45H79N2O23*, charge 0, SMILES [*]C(=O)N[C@@H](CO[C@@H]1O[C@H](CO)[C@@H](O[C@@H]2O[C@H](CO)[C@H](O[C@@H]3O[C@H](CO)[C@H](O)[C@H](O[C@@H]4O[C@H](CO)[C@H](O)[C@H](O)[C@H]4O)[C@H]3NC(C)=O)[C@H](O)[C@H]2O)[C@H](O)[C@H]1O)[C@H](O)/C=C/CCCCCCCCCCCCC

The same reaction in each source database:
- Rhea 77695: a ganglioside GA1 (d18:1(4E)) + CMP-N-acetyl-beta-neuraminate = a ganglioside GM1alpha (d18:1(4E)) + CMP + H(+)
